Pathway: 1,6-anhydro-N-acetylmuramate degradation
Organism: Salmonella heidelberg (strain SL476)

Class: Amino-sugar metabolism

Member: Anhydro-N-acetylmuramic acid kinase, gene anmK (SeHA_C1616), UniProt B4THC3, EC 2.7.1.170
  1,6-anhydro-N-acetyl-beta-muramate + ATP + H2O = N-acetyl-D-muramate 6-phosphate + ADP + H(+) [RHEA:24952]
  Evidence for the pathway: by sequence model
Member: N-acetylmuramic acid 6-phosphate etherase, gene murQ (SeHA_C2837), UniProt B4TDE5, EC 4.2.1.126
  N-acetyl-D-muramate 6-phosphate + H2O = N-acetyl-D-glucosamine 6-phosphate + (R)-lactate [RHEA:26410]
  Function: Specifically catalyzes the cleavage of the D-lactyl ether substituent of MurNAc 6-phosphate, producing GlcNAc 6-phosphate and D-lactate. Together with AnmK, is also required for the utilization of anhydro-N-acetylmuramic acid (anhMurNAc) either imported from the medium or derived from its own cell wall murein, and thus plays a role in cell wall recycling.
  Evidence for the pathway: by sequence model
